Reaction: UDP (MNXM1102128) + H(+) (MNXM1) + 9-(alpha-D-glucosyl)-N(6)-isopentenyladenine (MNXM738446) = UDP-alpha-D-glucose (MNXM1364019) + N(6)-dimethylallyladenine (MNXM727256)
Mass and charge balanced.
Compounds:
- UDP (MNXM1102128; chebi:58223), C9H11N2O12P2, charge -3, SMILES O=C1C=CN([C@@H]2O[C@H](COP(=O)([O-])OP(=O)([O-])[O-])[C@@H](O)[C@H]2O)C(=O)N1
- H(+) (MNXM1; mnx:PROTON), H, charge 1, SMILES [H+]
- 9-(alpha-D-glucosyl)-N(6)-isopentenyladenine (MNXM738446; chebi:72616), C16H23N5O5, charge 0, SMILES CC(C)=CCNC1=C2N=CN([C@H]3O[C@H](CO)[C@@H](O)[C@H](O)[C@H]3O)C2=NC=N1
- UDP-alpha-D-glucose (MNXM1364019; chebi:58885), C15H22N2O17P2, charge -2, SMILES O=C1C=CN([C@@H]2O[C@H](COP(=O)([O-])OP(=O)([O-])O[C@H]3O[C@H](CO)[C@@H](O)[C@H](O)[C@H]3O)[C@@H](O)[C@H]2O)C(=O)N1
- N(6)-dimethylallyladenine (MNXM727256; chebi:17660), C10H13N5, charge 0, SMILES CC(C)=CCNC1=C2N=CNC2=NC=N1

The same reaction in each source database:
- MetaCyc: UDP-alpha-D-glucose + N6-dimethylallyladenine => H+ + isopentenyladenine-9-N-glucoside + UDP
- ModelSEED: N6-Dimethylallyladenine + UDP-GLUCOSE = UDP + isopentenyladenine-9-N-glucoside
- ModelSEED: UDP-glucose + N6-Dimethylallyladenine = UDP + isopentenyladenine-9-N-glucoside

Names: RXN-4728.c; RXN-4728.c.metaexp.CPD-12575
EC numbers: 2.4.1; 2.4.1.-
Source identifiers: MetaCyc RXN-4728, ModelSEED rxn23988, ModelSEED rxn23989
MetaNetX MNXR144025
